Long-chain-fatty-acid--CoA ligase 1 (gene ACSL1, UniProt P33121, HMDBP00577, locus 4q35); also called ACS1, Acyl-CoA synthetase 1, LACS 1, LACS 2, Long-chain acyl-CoA synthetase 1, Long-chain acyl-CoA synthetase 2, Long-chain fatty acid-CoA ligase 2, Palmitoyl-CoA ligase 1, Palmitoyl-CoA ligase 2

Organism: Homo sapiens
EC: 6.2.1.3, 6.2.1.15, 6.2.1.24
Location: Endoplasmic reticulum membrane; Microsome membrane; Mitochondrion outer membrane; Single-pass type III membrane protein; Single-pass type III membrane protein; Single-pass type III membrane protein; Single-pass type III membrane protein; Peroxisome membrane
General function: Involved in catalytic activity
Specific function: Activation of long-chain fatty acids for both synthesis of cellular lipids, and degradation via beta-oxidation. Preferentially uses palmitoleate, oleate and linoleate.
Domains: AMP-binding (PF00501)

Reactions:
reaction R01280 (experimental data)

Associated metabolites:
Palmitoylcarnitine; Palmitic acid; Magnesium; Tetracosanoic acid; Tetracosanoyl-CoA; Hexacosanoic acid; Hexacosanoyl-CoA; Coenzyme A; Pristanoyl-CoA; Pristanic acid; Phytanoyl-CoA; Adenosine monophosphate; Pyrophosphate; Adenosine triphosphate; Palmityl-CoA; Phosphate; Heptadecanoyl CoA; Stearoyl-CoA; Eicosanoyl-CoA; Acetyl-CoA; Propionyl-CoA; Butyryl-CoA; Pentanoyl-CoA; Heptanoyl-CoA; Octanoyl-CoA; Nonanoyl-CoA; Decanoyl-CoA (n-C10:0CoA); Undecanoyl-CoA; Lauroyl-CoA; Crotonoyl-CoA; Glutaconyl-CoA; trans-2-Hexenoyl-CoA; (2E)-Octenoyl-CoA; (2E)-Decenoyl-CoA; (2E)-Tetradecenoyl-CoA; 3Z-dodecenoyl-CoA; (2E)-Dodecenoyl-CoA; Isobutyryl-CoA; 2-Methylhexanoyl-CoA; Isovaleryl-CoA; 2-Methylbutyryl-CoA; Acrylyl-CoA; (2E)-Hexadecenoyl-CoA; trans-Octadec-2-enoyl-CoA; Hexanoyl-CoA

Pathways:
Acylcarnitine (13Z,16Z)-Hexacosa-13,16-dienoylcarnitine (SMP0123313); Acylcarnitine (17Z)-Hexacos-17-enoylcarnitine (SMP0123312); Acylcarnitine (2S,3R)-3-Hydroxy-2-methylbutanoylcarnitine (SMP0123317); Acylcarnitine (7Z,9Z,12Z,15Z,18Z,21Z)-tetracosa-7,9,12,15,18,21-hexaenoylcarnitine (SMP0123309); Acylcarnitine 3-Hydroxydecanoylcarnitine (SMP0123308); Acylcarnitine Heptacosanoylcarnitine (SMP0123314); Acylcarnitine Hexacosanoylcarnitine (SMP0123311); Acylcarnitine Nonacosanoylcarnitine (SMP0123316); Acylcarnitine Octacosanoylcarnitine (SMP0123315); Acylcarnitine Pentacosanoylcarnitine (SMP0123310); Adipocytokine signaling pathway (map04920); Adrenoleukodystrophy, X-linked (SMP00516); Biosynthesis of unsaturated fatty acids (map01040); Carnitine palmitoyl transferase deficiency (I) (SMP00538); Carnitine palmitoyl transferase deficiency (II) (SMP00541); Carnitine-acylcarnitine translocase deficiency (SMP00517); Ethylmalonic Encephalopathy (SMP00181); Fatty acid Metabolism (SMP00051); fatty acid metabolism; Glutaric Aciduria Type I (SMP00185); Long chain acyl-CoA dehydrogenase deficiency (LCAD) (SMP00539); Medium chain acyl-coa dehydrogenase deficiency (MCAD) (SMP00542); Mitochondrial Beta-Oxidation of Long Chain Saturated Fatty Acids (SMP00482); Oxidation of Branched Chain Fatty Acids (SMP00030); Peroxisome (map04146); PPAR signaling pathway (map03320); Short Chain Acyl CoA Dehydrogenase Deficiency (SCAD Deficiency) (SMP00235); Trifunctional protein deficiency (SMP00545); Very-long-chain acyl coa dehydrogenase deficiency (VLCAD) (SMP00540)

Gene Ontology:
Biological process: response to drug; response to nutrient; response to oleic acid; long-chain fatty-acyl-CoA biosynthetic process; response to organic cyclic compound; triglyceride biosynthetic process; regulation of fatty acid oxidation; alpha-linolenic acid metabolic process; adiponectin-mediated signaling pathway; linoleic acid metabolic process; long-chain fatty acid import; positive regulation of protein serine/threonine kinase activity; xenobiotic catabolic process
Cellular component: integral to membrane; endoplasmic reticulum membrane; plasma membrane; peroxisomal membrane; mitochondrial outer membrane
Function: catalytic activity
Molecular function: ATP binding; long-chain fatty acid-CoA ligase activity
Process: metabolic process

References:
PMID 14702039, PMID 15489334, PMID 1607358, PMID 8584017, PMID 10548543